A compound

[Properties]
* Formula: C6H13NO4
* Exact mass: 163.0845
* Mol weight: 163.17

This compound is DMDP.
KEGG compound C10143
Also called: 2,5-Dihydroxymethyl-3,4-dihydroxypyrrolidine

[Cross-references]
* CAS: 59920-31-9
* PubChem: 12329
* ChEBI: 4289
* KNApSAcK: C00002037
* PDB-CCD: DQQ[PDBj]
* NIKKAJI: J265.069J
